Pathway figure: Effectivity of mesenchymal stem cells for bleomycin-induced pulmonary fibrosis: a systematic review and implication for clinical application
Paper: Effectivity of mesenchymal stem cells for bleomycin-induced pulmonary fibrosis: a systematic review and implication for clinical application. Yunyu Zhao, et al. Stem Cell Res Ther. 2021;12:470. PMC8380478, F2
Automatic matches of the figure's words to Homo sapiens gene names (unchecked): CCL21, FAS, MSC, SMAD3, ACE, CD80

Caption: Potential mechanism of MSCs in the treatment of BLM-induced lung injury. ①MSCs reduce BLM-induced epithelial cell necrosis or apoptosis by inhibiting oxidative stress response, and further reduce the production of inflammatory mediators such as cytokines and chemokines. MSCs promote the expression of TLR-4 in alveolar epithelial cells, trigger the lung regeneration signal of HA-TLR-4, and promote the regeneration and repair of alveolar epithelial cells. ② Immunomodulatory effects of MSCs: MSCs reduce the expression and density of CD80 costimulatory molecules in macrophages and dendritic cells, and reduce their ability to induce antigen-specific T cell immune response; MSCs promote the transformation of macrophages to M2 phenotype, reduces the inflammatory potential, and increases the synthesis and secretion of MMP-9, which contributes to the degradation of extracellular matrix, including collagen; MSCs reduce macrophages and dendritic cells the expression of chemokine (lymphotoxin, CCL21, CXCL12, CXCL13), thus reducing the B cells to recruit; ③Direct induction of apoptosis of activated T cells through Fas/FasL signaling pathway alleviates abnormal excessive immune response; ④ MSCs inhibit epithelial mesenchymal transformation (EMT); ⑤ MSCs inhibit the activation of TGF-β/SMAD-3 signaling pathway, thus inhibiting the activation of myofibroblasts and further reducing the synthesis of collagen and other extracellular matrix (ECM)
